MMP8
Organism: Homo sapiens
Modification: cleavage
Protein name: Neutrophil collagenase

Substrates and sites (the sources may list a subunit or partner of the modifying enzyme):
- CCL2: Ala27 [HPRD; PMID 12149192, 9558113]
- FGA: Ala20 [SIGNOR; PMID 10930399]; Leu442 [SIGNOR; PMID 10930399]